# mmu-miR-376a-3p

Organism: Mus musculus
Source: miRTarBase
Content: experimentally tested microRNA to target interactions; genes are those of the organism named

Repressed targets with strong evidence (1):
- Pcna (proliferating cell nuclear antigen): qRT-PCR, In situ hybridization, Luciferase reporter assay, Western blot (site TGGTGATTTTCATCAATGAT); PMID 24686458

Weak evidence from HITS-CLIP, PMID 25083871 (1):
- Lancl1 (LanC (bacterial lantibiotic synthetase component C)-like 1)
